Curated chemical-gene interactions, Comparative Toxicogenomics Database (part 1 of 3)
Organism: Rattus norvegicus

The compound results in increased expression of mRNA:
- Abcc3, Acot2, Acsf2, Acss2, Afmid, Akr1c1, Aldh3a1, Aldh3b1, Aqp3, Aqp5, Arg1, Atox1, Bdh1, Camp, Ccl9, Cd14, Cd180, Cd68, Cd8b, Cd9, Cdkn2a, Chi3l1, Chia, Col4a1, Col4a2, Col4a5, Col4a6, Cpt2, Csf1r, Ctsb, Ctsc, Ctse, Ctsh, Ctss, Cxadr, Cybb, Cyp17a1, Cyp1a2, Cyp2b3, Cyp3a18, Cyp51, Cyp7a1, Dhcr7, Dlst, Ebp, Ech1, Eci1, Ehhadh, Erp29, Fads1, Fcgr1a, Fes, Fn1, Foxj1, G6pd, Glrx, Glrx2, Gsr, Gsto1, Gusb, Hadha, Hadhb, Has2, Hmgcs1, Il7, Itga1, Itga3, Itga6, Itgav, Itgb1, Itgb2, Itgb4, Itgb5, Krt17, Krt4, Krt5, Kyat1, Lama2, Lama3, Lama4, Lamb1, Lamb3, Lamc1, Lamc2, Lamp2, Lcn2, Lgals3, Lsp1, Ltbr, Mgst1, Mgst2, Mmp13, Msr1, Muc5b, Mvd, Mvk, Nid1, Nid2, Nqo1, Nsdhl, Osmr, Pcna, Pfkp, Pmvk, Retnla, Scarb2, Slc25a20, Sod2, Sprr1a, Sprr3, Srgn, Srxn1, Tff3, Tnfrsf9, Tnfsf13, Tp63, Txn1, Wnt4 (PMID 29545142)
- Cat, Cyp2c11, Cyp2e1, Cyp3a2, Gsta1, Hmox1, Myh7, Nppa, Nppb, Ptgs2 (PMID 23038017)
- Icam1, Il1b, Il6, Nos2, Sirt1, Tnf (PMID 18424637)
- Ccl2, Klf4, Mmp3, Mmp9, Nfkbia (PMID 23967268)
- Mir146a, Mir146b, Mir182, Mir224, Mir652 (PMID 27866933)
- Bdkrb1, Cyp1a1, Cyp1b1 (PMID 22266391)
- Cygb, Mb, Ngb (PMID 27441981)
- Ednra, Ednrb, Htr2a (PMID 22952915)
- Ccn2, Tgfb1 (PMID 15994428)
- Egfr, Muc5ac (PMID 21475988)
- Itgb6 (PMID 27470987)
- Mir155 (PMID 33856081)
- Mmp12 (PMID 15569474)
- Prkca (PMID 18278451)
- Tlr2 (PMID 24612634)
- Tlr4 (PMID 24188201)

The compound results in increased expression of protein:
- Acsf2, Aldoa, Cd9, Col4a1, Col4a2, Cpt2, Ctsg, Cyp3a18, Dlat, Ech1, Eci1, Ephx1, Erp29, Fads1, Fn1, Gstp1, Hadha, Hadhb, Hmgcs1, Idh3a, Itgb1, Krt17, Krt5, Kyat1, Lama4, Lama5, Lamb1, Lamb2, Lamc1, Ldha, Lgals3, Lifr, Me1, Muc5b, Nid1, Slc25a20, Ugt1a8 (PMID 29545142)
- Akr1b15, Aldh3a1, Calml3, Chia, Clu, Ctsd, Ctsh, Fabp5, Frmd4b, Gpnmb, Krt13, Krt6a, Lcn2, Lipa, Lrrc8e, Nqo1, Plbd1, Psca, Ptgr1, Retnla, S100a8, S100a9, Sfn, Sod2, Sprr1a (PMID 27818348)
- Ccl11, Ccl22, Ccl4, Ccl7, Cd40lg, Crp, Csf1, Cxcl10, Fgf9, Gh1, Hp, Il11, Il18, Il7, Ins1, Lep, Mpo, Retn, Serpine1, Vcam1, Vegfa, Xcl1 (PMID 27793746)
- Bcl2l1, Bclaf1, Casp1, Casp14, Casp4, Casp6, Fadd, Rab24, Tp53bp2 (PMID 16137721)
- Ccl2, Ccl3, Cx3cl1, Cxcl2 (PMID 24632068)
- CXCL8, Mmp9, Tnf (PMID 22985397)
- Cygb, Mb, Ngb (PMID 27441981)
- Ednra, Ednrb, Htr2a (PMID 22952915)
- Acta2, Prkca (PMID 18278451)
- Ifng, Il1b (PMID 35112775)
- Mmp12, Ptgs2 (PMID 20215583)
- Rela, Tlr2 (PMID 24612634)
- Agt (PMID 20178811)
- Icam1 (PMID 29789401)
- Il2 (PMID 33516805)
- Il6 (PMID 22194160)
- Klf4 (PMID 23967268)
- Muc5ac (PMID 21475988)
- Tfrc (PMID 34787501)
- Tgfb1 (PMID 15994428)
- Tgfbr2 (PMID 30572104)
- Th (PMID 25891525)
- Tlr4 (PMID 24188201)

The compound results in decreased expression of mRNA:
- Acvr1, Asgr2, Bmp2, Bmp7, Cd3g, Cr2, Cxcl10, Cxcl13, Cxcl14, Dnai1, Ghr, Gpx3, Gstm5, Lifr, Man2c1, Met, Pck1, Pdhb, Pkd1, Prlr (PMID 29545142)
- Mir125a, Mir127, Mir134, Mir150, Mir30b, Mir379, Mir494, Mir541 (PMID 27866933)
- Acta2, Myh11, Myocd, Tagln (PMID 23967268)
- Mir138-2, Mir181d, Mir19a, Mir3588 (PMID 33856081)
- Fhit (PMID 16585223)
- Myh6 (PMID 23038017)
- Pparg (PMID 24188201)
- Slco2a1 (PMID 32828905)

The compound results in decreased expression of protein:
- Acbd7, Ces1d, Chi3l3, Cyp2g1, Gabarapl2, Gng13, Mcpt1, Omp, Pon1, Scgb1c1, Sec14l2, Sec14l3, Srd5a1 (PMID 27818348)
- Aqp3, Asgr1, Gusb, Tubb4b (PMID 29545142)
- Fth1, Gpx4, Slc7a11 (PMID 34787501)
- Fgf2, Mb (PMID 27793746)
- Htr1a, Htr2a (PMID 27633979)
- Nos1, Sod2 (PMID 22194160)
- Ace2 (PMID 20178811)
- Ccl22 (PMID 24632068)
- Cxcl10 (PMID 33516805)
- Fhit (PMID 16585223)
- Il10 (PMID 22985397)
- Pparg (PMID 24188201)
- Sirt1 (PMID 36183783)

The compound affects the expression of mRNA:
- Cd2, Cd247, Cd3d, Cd3e, Cd7, Cd8a, Cd93, Cpa3, Klrb1a, Krt10 (PMID 29545142)

The compound results in increased activity of protein:
- Mapk1, Mapk3, Sp1 (PMID 24706507)
- Casp3, Casp7 (PMID 18424637)
- Gpx1 (PMID 27470987)
- Mpo (PMID 22985397)

The compound results in increased phosphorylation of protein:
- Mapk1, Mapk3, Raf1 (PMID 22952915)
- Mapk14 (PMID 30794693)

The compound results in decreased activity of protein:
- Cat, Cp, Gsr (PMID 16226278)

The compound results in decreased acetylation of promoter:
- Acta2, Myh11 (PMID 23967268)

The compound results in increased methylation of promoter:
- Acta2, Myh11 (PMID 23967268)

The compound results in increased cleavage of protein:
- Casp3, Parp1 (PMID 30794693)

The compound affects the expression of protein:
- Ccl3 (PMID 33516805)
- Ctsb (PMID 29545142)

The compound results in increased secretion of protein:
- Il4, Mmp12 (PMID 15569474)

The compound affects the activity of protein:
- Chat (PMID 27633979)

The compound results in decreased secretion of protein:
- Ifng (PMID 15569474)

The compound results in increased degradation of protein:
- Nfkbia (PMID 24612634)

The compound results in increased expression of:
- Plau (PMID 24706507)

The compound results in decreased phosphorylation of protein:
- Prkaa1 (PMID 36183783)

The compound results in increased localization of protein:
- Smad2 (PMID 15994428)

Interactions in context:
- Losartan inhibits the reaction [the compound results in decreased expression of ACE2 protein] (PMID 20178811)
- the compound promotes the reaction [Quartz results in increased expression of ACOD1 mRNA] (PMID 32976597)
- [Propylene Glycol co-treated with the compound] results in increased expression of ACTA2 protein (PMID 18278451)
- puerarin inhibits the reaction [[Propylene Glycol co-treated with the compound] results in increased expression of ACTA2 protein] (PMID 18278451)
- the compound promotes the reaction [HDAC2 protein binds to ACTA2 promoter] (PMID 23967268)
- the compound promotes the reaction [KLF4 protein binds to ACTA2 promoter] (PMID 23967268)
- Losartan inhibits the reaction [the compound results in increased expression of AGT protein] (PMID 20178811)
- the compound results in decreased expression of and results in decreased secretion of ALB protein (PMID 27793746)
- the compound results in increased expression of and results in increased secretion of ALPL protein (PMID 27793746, 27818348)
- [the compound co-treated with Menthol] results in decreased expression of and results in decreased secretion of APOA1 protein (PMID 27818348)
- the compound promotes the reaction [Quartz results in increased expression of BPIFB1 mRNA] (PMID 32976597)
- Acetylcysteine inhibits the reaction [the compound results in increased expression of CASP14 protein] (PMID 16137721)
- N-(2-cyclohexyloxy-4-nitrophenyl)methanesulfonamide inhibits the reaction [the compound results in increased cleavage of CASP3 protein] (PMID 30794693)
- Resveratrol inhibits the reaction [the compound results in increased activity of CASP3 protein] (PMID 18424637)
- SIRT1 protein promotes the reaction [Resveratrol inhibits the reaction [the compound results in increased activity of CASP3 protein]] (PMID 18424637)
- Resveratrol inhibits the reaction [the compound results in increased activity of CASP7 protein] (PMID 18424637)
- SIRT1 protein promotes the reaction [Resveratrol inhibits the reaction [the compound results in increased activity of CASP7 protein]] (PMID 18424637)
- bacoside A inhibits the reaction [the compound results in decreased activity of CAT protein] (PMID 16226278)
- Curcumin inhibits the reaction [[Lipopolysaccharides co-treated with the compound] results in decreased activity of CAT protein] (PMID 28951138)
- Farnesol inhibits the reaction [the compound results in decreased activity of CAT protein] (PMID 18793622)
- [Lipopolysaccharides co-treated with the compound] results in decreased activity of CAT protein (PMID 28951138)
- rhoifolin inhibits the reaction [the compound results in decreased activity of CAT protein] (PMID 39001681)
- the compound results in increased expression of and results in increased secretion of CCL11 protein (PMID 27818348)
- [Bleomycin co-treated with the compound] results in increased expression of CCL2 protein (PMID 33516805)
- [lipopolysaccharide, Escherichia coli O111 B4 co-treated with the compound] results in increased expression of CCL2 protein (PMID 33516805)
- the compound promotes the reaction [Quartz results in increased expression of CCL2 mRNA] (PMID 32976597)
- the compound promotes the reaction [Quartz results in increased secretion of CCL2 protein] (PMID 32976597)
- the compound results in increased expression of and results in increased secretion of CCL2 protein (PMID 27818348)
- the compound results in increased expression of and results in increased secretion of CCL22 protein (PMID 27818348)
- [Bleomycin co-treated with the compound] affects the expression of CCL3 protein (PMID 33516805)
- lipopolysaccharide, Escherichia coli O111 B4 affects the reaction [the compound affects the expression of CCL3 protein] (PMID 33516805)
- the compound results in increased expression of and results in increased secretion of CCL4 protein (PMID 27818348)
- the compound promotes the reaction [Quartz results in increased expression of CCL7 mRNA] (PMID 32976597)
- the compound results in increased expression of and results in increased secretion of CCL7 protein (PMID 27818348)
- alpha-Fetoproteins inhibits the reaction [the compound results in increased expression of CCN2 mRNA] (PMID 15994428)
- the compound promotes the reaction [Quartz results in increased expression of CD177 mRNA] (PMID 32976597)
- [the compound co-treated with Menthol] results in decreased expression of CES1F protein (PMID 27818348)
- the compound promotes the reaction [Quartz results in increased expression of CFI mRNA] (PMID 32976597)
- the compound inhibits the reaction [[Ascorbic Acid co-treated with alpha-Tocopherol co-treated with Acetylcysteine] results in increased expression of CHAT protein] (PMID 25891525)
- [the compound co-treated with Menthol] results in increased expression of CHI3L1 protein (PMID 27818348)
- the compound promotes the reaction [Quartz results in increased expression of CHIA mRNA] (PMID 32976597)
- bacoside A inhibits the reaction [the compound results in decreased activity of CP protein] (PMID 16226278)
- the compound promotes the reaction [Quartz results in increased expression of CPNE5 mRNA] (PMID 32976597)
- N-(N-(3,5-difluorophenacetyl)alanyl)phenylglycine tert-butyl ester inhibits the reaction [the compound results in increased phosphorylation of CREB1 protein] (PMID 30794693)
- [the compound results in increased abundance of Particulate Matter] which results in increased phosphorylation of CREB1 protein (PMID 30794693)
- Dexamethasone promotes the reaction [Losartan inhibits the reaction [the compound results in increased expression of CRP protein]] (PMID 32812458)
- Losartan inhibits the reaction [the compound results in increased expression of CRP protein] (PMID 32812458)
- [the compound co-treated with Menthol] results in increased expression of and results in increased secretion of CRP protein (PMID 27818348)
- the compound results in increased expression of and results in increased secretion of CSF1 protein (PMID 27818348)
- [Bleomycin co-treated with the compound] results in increased expression of CXCL10 protein (PMID 33516805)
- [lipopolysaccharide, Escherichia coli O111 B4 co-treated with the compound] results in increased expression of CXCL10 protein (PMID 33516805)
- the compound promotes the reaction [Quartz results in increased secretion of CXCL10 protein] (PMID 32976597)
- [Bleomycin co-treated with the compound] results in increased expression of CXCL2 protein (PMID 33516805)
- [lipopolysaccharide, Escherichia coli O111 B4 co-treated with the compound] results in increased expression of CXCL2 protein (PMID 33516805)
- [the compound co-treated with Menthol] results in decreased expression of and results in decreased secretion of CXCL2 protein (PMID 27818348)
- [the compound co-treated with Menthol] results in increased expression of and results in increased secretion of CXCL6 protein (PMID 27818348)
- the compound promotes the reaction [Quartz results in increased expression of CXCL6 mRNA] (PMID 32976597)
- 15-deoxyprostaglandin J2 inhibits the reaction [the compound results in increased expression of and results in increased secretion of CXCL8 protein] (PMID 24612634)
- bisphenol A diglycidyl ether inhibits the reaction [Rosiglitazone inhibits the reaction [the compound results in increased expression of and results in increased secretion of CXCL8 protein]] (PMID 24612634)
- bisphenol A diglycidyl ether inhibits the reaction [the compound results in increased expression of CXCL8 protein] (PMID 24188201)
- naringin inhibits the reaction [the compound results in increased expression of CXCL8 protein] (PMID 22985397)
- Rosiglitazone inhibits the reaction [the compound results in increased expression of and results in increased secretion of CXCL8 protein] (PMID 24612634)
- Rosiglitazone inhibits the reaction [the compound results in increased expression of CXCL8 protein] (PMID 24188201)
- TLR4 protein promotes the reaction [the compound results in increased expression of and results in increased secretion of CXCL8 protein] (PMID 24612634)
- the compound results in increased expression of and results in increased secretion of CXCL8 protein (PMID 24612634)
- [Streptozocin co-treated with the compound] results in increased expression of CXCR4 protein (PMID 30421503)
- [the compound co-treated with Menthol] results in increased expression of DEFB4 protein (PMID 27818348)
- 5-iodo-3-((3,5-dibromo-4-hydroxyphenyl)methylene)-2-indolinone inhibits the reaction [the compound results in increased expression of EDNRA mRNA] (PMID 22952915)
- 5-iodo-3-((3,5-dibromo-4-hydroxyphenyl)methylene)-2-indolinone inhibits the reaction [the compound results in increased expression of EDNRA protein] (PMID 22952915)
- Resveratrol inhibits the reaction [the compound results in increased expression of EDNRA protein] (PMID 36183783)
- U 0126 inhibits the reaction [the compound results in increased expression of EDNRA mRNA] (PMID 27212444)
- U 0126 inhibits the reaction [the compound results in increased expression of EDNRA protein] (PMID 27212444)
- Resveratrol inhibits the reaction [the compound results in increased expression of EDNRB protein] (PMID 36183783)
- the compound promotes the reaction [Quartz results in increased secretion of EGF protein] (PMID 32976597)
- [theaflavin co-treated with theaflavine gallate co-treated with theaflavin-3,3'-digallate] inhibits the reaction [the compound results in increased expression of and results in increased phosphorylation of EGFR protein] (PMID 21475988)
- [theaflavin co-treated with theaflavine gallate co-treated with theaflavin-3,3'-digallate] inhibits the reaction [the compound results in increased expression of EGFR mRNA] (PMID 21475988)
- the compound results in increased expression of and results in increased phosphorylation of EGFR protein (PMID 21475988)
- [Streptozocin co-treated with the compound] results in increased expression of ESR1 protein (PMID 30421503)
- Acetylcysteine inhibits the reaction [the compound results in decreased expression of FHIT protein] (PMID 16585223)
- Curcumin inhibits the reaction [the compound results in decreased expression of FTH1 protein] (PMID 34787501)
- the compound results in increased expression of and results in increased secretion of GPT protein (PMID 27818348)
- Sucrose inhibits the reaction [the compound results in increased activity of GPX1 protein] (PMID 27470987)
- Curcumin inhibits the reaction [the compound results in decreased expression of GPX4 protein] (PMID 34787501)
- bacoside A inhibits the reaction [the compound results in decreased activity of GSR protein] (PMID 16226278)
- [the compound co-treated with Sucrose] results in increased activity of GSR protein (PMID 27470987)
- the compound inhibits the reaction [Sucrose results in increased activity of GSTA1 protein] (PMID 27470987)
- the compound promotes the reaction [HDAC2 protein binds to MYH11 promoter] (PMID 23967268)
- the compound results in increased expression of and results in increased secretion of HP protein (PMID 27818348)
- 5-iodo-3-((3,5-dibromo-4-hydroxyphenyl)methylene)-2-indolinone inhibits the reaction [the compound results in increased expression of HTR2A mRNA] (PMID 22952915)
- Dexamethasone promotes the reaction [Losartan inhibits the reaction [the compound results in increased expression of ICAM1 protein]] (PMID 32812458)
- Eucalyptol inhibits the reaction [the compound results in increased expression of ICAM1 mRNA] (PMID 29789401)
- Eucalyptol inhibits the reaction [the compound results in increased expression of ICAM1 protein] (PMID 29789401)
- Losartan inhibits the reaction [the compound results in increased expression of ICAM1 protein] (PMID 32812458)
- Resveratrol inhibits the reaction [the compound results in increased expression of ICAM1 mRNA] (PMID 18424637)
- [Bleomycin co-treated with the compound] results in increased expression of IFNG protein (PMID 33516805)
- Budesonide inhibits the reaction [the compound results in decreased secretion of IFNG protein] (PMID 15569474)
- naringin inhibits the reaction [the compound results in decreased expression of IL10 protein] (PMID 22985397)
- the compound promotes the reaction [Quartz results in increased secretion of IL18 protein] (PMID 32976597)
- Resveratrol inhibits the reaction [the compound results in increased expression of IL1B mRNA] (PMID 18424637)
- rhoifolin inhibits the reaction [the compound results in increased expression of IL1B mRNA] (PMID 39001681)
- rhoifolin inhibits the reaction [the compound results in increased expression of IL1B protein] (PMID 39001681)
- [Bleomycin co-treated with the compound] results in increased expression of IL2 protein (PMID 33516805)
- Acetylcysteine promotes the reaction [the compound results in increased secretion of IL4 protein] (PMID 15569474)
- Budesonide inhibits the reaction [the compound results in increased secretion of IL4 protein] (PMID 15569474)
- Curcumin inhibits the reaction [[Lipopolysaccharides co-treated with the compound] results in increased expression of IL6 protein] (PMID 28951138)
- Curcumin inhibits the reaction [the compound results in increased expression of IL6 protein] (PMID 34787501)
- Eucalyptol inhibits the reaction [the compound results in increased expression of IL6 protein] (PMID 29789401)
- [Lipopolysaccharides co-treated with the compound] results in increased expression of IL6 protein (PMID 28951138)
- Resveratrol inhibits the reaction [the compound results in increased expression of IL6 mRNA] (PMID 18424637)
- rhoifolin inhibits the reaction [the compound results in increased expression of IL6 mRNA] (PMID 39001681)
- rhoifolin inhibits the reaction [the compound results in increased expression of IL6 protein] (PMID 39001681)
- SIRT1 protein promotes the reaction [Resveratrol inhibits the reaction [the compound results in increased expression of IL6 mRNA]] (PMID 18424637)
- Triamcinolone Acetonide inhibits the reaction [the compound results in increased expression of IL6 mRNA] (PMID 27916735)
- [the compound co-treated with Sucrose] results in decreased expression of ITGAV mRNA (PMID 27470987)
- [the compound co-treated with Menthol] results in increased expression of and results in increased secretion of KITLG protein (PMID 27818348)
- KLF4 affects the susceptibility to the compound (PMID 23967268)
- the compound promotes the reaction [KLF4 protein binds to MYH11 promoter] (PMID 23967268)
- the compound promotes the reaction [KLF4 protein binds to MYOCD promoter] (PMID 23967268)
- the compound promotes the reaction [Quartz results in increased expression of KNG1 mRNA] (PMID 32976597)
- [the compound co-treated with Menthol] results in increased expression of LAMTOR3 protein (PMID 27818348)
- the compound promotes the reaction [Quartz results in increased expression of LPO mRNA] (PMID 32976597)
- 5-iodo-3-((3,5-dibromo-4-hydroxyphenyl)methylene)-2-indolinone inhibits the reaction [the compound results in increased phosphorylation of MAPK1 protein] (PMID 22952915)
- Resveratrol inhibits the reaction [the compound results in increased phosphorylation of MAPK1 protein] (PMID 36183783)
- U 0126 inhibits the reaction [the compound results in increased phosphorylation of MAPK1 protein] (PMID 27212444)
- N-(N-(3,5-difluorophenacetyl)alanyl)phenylglycine tert-butyl ester inhibits the reaction [the compound results in increased phosphorylation of MAPK14 protein] (PMID 30794693)
- 5-iodo-3-((3,5-dibromo-4-hydroxyphenyl)methylene)-2-indolinone inhibits the reaction [the compound results in increased phosphorylation of MAPK3 protein] (PMID 22952915)
- Resveratrol inhibits the reaction [the compound results in increased phosphorylation of MAPK3 protein] (PMID 36183783)
- U 0126 inhibits the reaction [the compound results in increased phosphorylation of MAPK3 protein] (PMID 27212444)
- Budesonide inhibits the reaction [the compound results in increased secretion of MMP12 protein] (PMID 15569474)
- the compound promotes the reaction [Quartz results in increased expression of MMP12 mRNA] (PMID 32976597)
- Dexamethasone promotes the reaction [Losartan inhibits the reaction [the compound results in increased expression of MMP9 protein]] (PMID 32812458)
- Losartan inhibits the reaction [the compound results in increased expression of MMP9 protein] (PMID 32812458)
- naringin inhibits the reaction [the compound results in increased expression of MMP9 protein] (PMID 22985397)
- [Streptozocin co-treated with the compound] results in increased expression of MMP9 protein (PMID 30421503)
- the compound results in increased expression of and results in increased secretion of MMP9 protein (PMID 27818348)
- [the compound co-treated with Menthol] results in increased expression of MPC2 protein (PMID 27818348)
- naringin inhibits the reaction [the compound results in increased activity of MPO protein] (PMID 22985397)
- Eucalyptol inhibits the reaction [the compound results in increased expression of MUC5AC mRNA] (PMID 29215731)
- Eucalyptol inhibits the reaction [the compound results in increased expression of MUC5AC protein] (PMID 29215731)
- [theaflavin co-treated with theaflavine gallate co-treated with theaflavin-3,3'-digallate] inhibits the reaction [the compound results in increased expression of and results in increased phosphorylation of MUC5AC protein] (PMID 21475988)
- [theaflavin co-treated with theaflavine gallate co-treated with theaflavin-3,3'-digallate] inhibits the reaction [the compound results in increased expression of MUC5AC mRNA] (PMID 21475988)

Compound: Tobacco Smoke Pollution (MeSH D014028)
